MNXR163885: GDP-alpha-D-mannose:alpha-D-Man-(1->2)-alpha-D-Man-(1->2)-[alpha-D-Man-(1->3)-alpha-D-Man-(1->3)-alpha-D-Man-(1->2)-alpha-D-Man-(1->2)]n-alpha-D-Man-(1->3)-alpha-D-Man-(1->3)-alpha-D-Man-(1->3)-alpha-D-GlcNAc-diphospho-ditrans,octacis-undecaprenol 3-alpha-mannosyltransferase (configuration-retaining)

Reaction: 2 GDP + [alpha-D-Man-(1->3)-alpha-D-Man-(1->3)-alpha-D-Man-(1->2)-alpha-D-Man-(1->2)]n-alpha-D-Man-(1->3)-alpha-D-Man-(1->3)-alpha-D-Man-(1->3)-alpha-D-GlcNAc-ditrans,octacis-undecaprenol = 2 GDP-alpha-D-mannose + alpha-D-Man-(1->2)-alpha-D-Man-(1->2)-[alpha-D-Man-(1->3)-alpha-D-Man-(1->3)-alpha-D-Man-(1->2)-alpha-D-Man-(1->2)]n-alpha-D-Man-(1->3)-alpha-D-Man-(1->3)-alpha-D-Man-(1->3)-alpha-D-GlcNAc-di-trans,octa-cis-undecaprenol
Not balanced or not checked.
Compounds:
- GDP (MNXM1103285; chebi:58189), C10H12N5O11P2, charge -3, SMILES NC1=NC2=C(N=CN2[C@@H]2O[C@H](COP(=O)([O-])OP(=O)([O-])[O-])[C@@H](O)[C@H]2O)C(=O)N1
- [alpha-D-Man-(1->3)-alpha-D-Man-(1->3)-alpha-D-Man-(1->2)-alpha-D-Man-(1->2)]n-alpha-D-Man-(1->3)-alpha-D-Man-(1->3)-alpha-D-Man-(1->3)-alpha-D-GlcNAc-ditrans,octacis-undecaprenol (MNXM741834; chebi:138439), C105H173NO47P2, charge -2, SMILES CC(=O)N[C@H]1[C@@H](OP(=O)([O-])OP(=O)([O-])OC/C=C(/C)CC/C=C(/C)CC/C=C(/C)CC/C=C(/C)CC/C=C(/C)CC/C=C(/C)CC/C=C(/C)CC/C=C(/C)CC/C=C(\C)CC/C=C(\C)CCC=C(C)C)O[C@H](CO)[C@@H](O)[C@@H]1O[C@H]1O[C@H](CO)[C@@H](O)[C@H](O[C@H]2O[C@H](CO)[C@@H](O)[C@H](O[C@H]3O[C@H](CO)[C@@H](O)[C@H](O)[C@@H]3O[C@H]3O[C@H](CO)[C@@H](O)[C@H](O)[C@@H]3O[C@H]3O[C@H](CO)[C@@H](O)[C@H](O[C@H]4O[C@H](CO)[C@@H](O)[C@H](O[C@H]5O[C@H](CO)[C@@H](O)[C@H](O)[C@@H]5O)[C@@H]4O)[C@@H]3O)[C@@H]2O)[C@@H]1O
- GDP-alpha-D-mannose (MNXM1104188; chebi:57527), C16H23N5O16P2, charge -2, SMILES NC1=NC2=C(N=CN2[C@@H]2O[C@H](COP(=O)([O-])OP(=O)([O-])O[C@H]3O[C@H](CO)[C@@H](O)[C@H](O)[C@@H]3O)[C@@H](O)[C@H]2O)C(=O)N1
- alpha-D-Man-(1->2)-alpha-D-Man-(1->2)-[alpha-D-Man-(1->3)-alpha-D-Man-(1->3)-alpha-D-Man-(1->2)-alpha-D-Man-(1->2)]n-alpha-D-Man-(1->3)-alpha-D-Man-(1->3)-alpha-D-Man-(1->3)-alpha-D-GlcNAc-di-trans,octa-cis-undecaprenol (MNXM728942; chebi:74010), C117H193NO57P2, charge -2, SMILES CC(=O)N[C@H]1[C@@H](OP(=O)([O-])OP(=O)([O-])OC/C=C(/C)CC/C=C(/C)CC/C=C(/C)CC/C=C(/C)CC/C=C(/C)CC/C=C(/C)CC/C=C(/C)CC/C=C(/C)CC/C=C(\C)CC/C=C(\C)CCC=C(C)C)O[C@H](CO)[C@@H](O)[C@@H]1O[C@H]1O[C@H](CO)[C@@H](O)[C@H](O[C@H]2O[C@H](CO)[C@@H](O)[C@H](O[C@H]3O[C@H](CO)[C@@H](O)[C@H](O)[C@@H]3O[C@H]3O[C@H](CO)[C@@H](O)[C@H](O)[C@@H]3O[C@H]3O[C@H](CO)[C@@H](O)[C@H](O[C@H]4O[C@H](CO)[C@@H](O)[C@H](O[C@H]5O[C@H](CO)[C@@H](O)[C@H](O)[C@@H]5O[C@H]5O[C@H](CO)[C@@H](O)[C@H](O)[C@@H]5O[C@H]5O[C@H](CO)[C@@H](O)[C@H](O)[C@@H]5O)[C@@H]4O)[C@@H]3O)[C@@H]2O)[C@@H]1O
EC numbers: 2.4.1.371 (polymannosyl GlcNAc-diphospho-ditrans,octacis-undecaprenol 2,3-alpha-mannosylpolymerase)

The same reaction in each source database:
- KEGG R12526 (GDP-alpha-D-mannose:alpha-D-Man-(1->2)-alpha-D-Man-(1->2)-[alpha-D-Man-(1->3)-alpha-D-Man-(1->3)-alpha-D-Man-(1->2)-alpha-D-Man-(1->2)]n-alpha-D-Man-(1->3)-alpha-D-Man-(1->3)-alpha-D-Man-(1->3)-alpha-D-GlcNAc-diphospho-ditrans,octacis-undecaprenol 3-alpha-mannosyltransferase (configuration-retaining)): 2 GDP-mannose + alpha-D-Man-(1->2)-alpha-D-Man-(1->2)-[alpha-D-Man-(1->3)-alpha-D-Man-(1->3)-alpha-D-Man-(1->2)-alpha-D-Man-(1->2)]n-alpha-D-Man-(1->3)-alpha-D-Man-(1->3)-alpha-D-Man-(1->3)-alpha-D-GlcNAc-diphospho-ditrans,octacis-undecaprenol <=> 2 GDP + [alpha-D-Man-(1->3)-alpha-D-Man-(1->3)-alpha-D-Man-(1->2)-alpha-D-Man-(1->2)]n-alpha-D-Man-(1->3)-alpha-D-Man-(1->3)-alpha-D-Man-(1->3)-alpha-D-GlcNAc-diphospho-ditrans,octacis-undecaprenol
